Reaction: acetyl-CoA + 5 malonyl-CoA + 7 H(+) + 3 NADPH = 5 CO2 + 5-methyl-1-naphthoate + 3 NADP(+) + 6 CoA + 4 H2O
Mass and charge balanced.

The same reaction in each source database:
- KEGG: Acetyl-CoA + 5 Malonyl-CoA + 3 NADPH + 3 H+ <=> 5-Methyl-1-naphthoate + 6 CoA + 5 CO2 + 4 H2O + 3 NADP+
- MetaCyc: acetyl-CoA + 5 malonyl-CoA + 7 H+ + 3 NADPH => 5-methyl-1-naphthoate + 6 coenzyme A + 5 CO2 + 4 H2O + 3 NADP+
- Rhea: 5 malonyl-CoA + acetyl-CoA + 3 NADPH + 7 H(+) = 5-methyl-1-naphthoate + 5 CO2 + 3 NADP(+) + 6 CoA + 4 H2O
- ModelSEED: 3 NADPH + Acetyl-CoA + 7 H+ + 5 Malonyl-CoA = 4 H2O + 3 NADP + 6 CoA + 5 CO2 + 5-Methyl-1-naphthoate

Names: malonyl-CoA:acetyl-CoA malonyltransferase (5-methyl-1-naphthoic acid forming); 5-methylnaphthoic acid synthase
EC numbers: 2.3.1.236 (5-methylnaphthoic acid synthase)
Source identifiers: KEGG R11124, MetaCyc RXN-15688, Rhea 42836, ModelSEED rxn42671
MetaNetX MNXR114424
